Taxol biosynthesis: steps and enzymes across species

Class: Alkaloid biosynthesis. Curated in 5 organisms.

Members:
- Baccatin III:3-amino-3-phenylpropanoyltransferase (EC 2.3.1.320), 2 proteins: baccatin III + (3R)-3-amino-3-phenylpropanoyl-CoA = 3'-N-debenzoyl-2'-deoxytaxol + CoA
- 3'-N-debenzoyl-2'-deoxytaxol N-benzoyltransferase (EC 2.3.1.321), 2 proteins: 3'-N-debenzoyltaxol + benzoyl-CoA = paclitaxel + CoA + H(+)
- Phenylalanine aminomutase (L-beta-phenylalanine forming) (EC 5.4.3.10, 4.3.1.24), 2 proteins: L-phenylalanine = (3R)-beta-phenylalanine; L-phenylalanine = (E)-cinnamate + NH4(+)
- Beta-phenylalanine coenzyme A ligase (EC 6.2.1.78, 6.2.1.12), 2 proteins: (E)-4-coumarate + ATP + CoA = (E)-4-coumaroyl-CoA + AMP + diphosphate; (3R)-beta-phenylalanine + ATP + CoA = (3R)-3-amino-3-phenylpropanoyl-CoA + AMP + diphosphate
- Taxane 13-alpha-hydroxylase (EC 1.14.14.106), 2 proteins: taxa-4(20),11-dien-5alpha-ol + reduced [NADPH--hemoprotein reductase] + O2 = taxa-4(20),11-dien-5alpha,13alpha-diol + oxidized [NADPH--hemoprotein reductase] + H2O + H(+)
- Taxane 2-alpha-hydroxylase (EC 1.14.14.183), 2 proteins: taxusin + reduced [NADPH--hemoprotein reductase] + O2 = 2alpha-hydroxytaxusin + oxidized [NADPH--hemoprotein reductase] + H2O + H(+); 7beta-hydroxytaxusin + reduced [NADPH--hemoprotein reductase] + O2 = 2alpha,7beta-dihydroxytaxusin + oxidized [NADPH--hemoprotein reductase] + H2O + H(+)
- Taxane 7-beta-hydroxylase (EC 1.14.14.182), 2 proteins: taxusin + reduced [NADPH--hemoprotein reductase] + O2 = 7beta-hydroxytaxusin + oxidized [NADPH--hemoprotein reductase] + H2O + H(+); 2alpha-hydroxytaxusin + reduced [NADPH--hemoprotein reductase] + O2 = 2alpha,7beta-dihydroxytaxusin + oxidized [NADPH--hemoprotein reductase] + H2O + H(+); 7beta-hydroxytaxusin + reduced [NADPH--hemoprotein reductase] + O2 = 2alpha,7beta-dihydroxytaxusin + oxidized [NADPH--hemoprotein reductase] + H2O + H(+)
- C4-beta,C20-epoxidase (EC 1.14.11.-), 2 proteins
- 11,12-secotaxane synthase (EC 1.14.14.-), 1 protein
- Taxane 14-beta-hydroxylase (EC 1.14.13.146), 1 protein: 10beta-hydroxytaxa-4(20),11-dien-5alpha-yl acetate + NADPH + O2 + H(+) = 10beta,14beta-dihydroxytaxa-4(20),11-dien-5alpha-yl acetate + NADP(+) + H2O
- Taxane 1-beta-hydroxylase (EC 1.14.14.192), 1 protein: 10-deacetyl-1-deoxybaccatin III + reduced [NADPH--hemoprotein reductase] + O2 = 10-deacetylbaccatin III + oxidized [NADPH--hemoprotein reductase] + H2O + H(+); taxusin + reduced [NADPH--hemoprotein reductase] + O2 = 1beta-hydroxytaxusin + oxidized [NADPH--hemoprotein reductase] + H2O + H(+)
- Taxane 2'-alpha-hydroxylase (EC 1.14.14.193), 1 protein: 3'-N-debenzoyl-2'-deoxytaxol + reduced [NADPH--hemoprotein reductase] + O2 = 3'-N-debenzoyltaxol + oxidized [NADPH--hemoprotein reductase] + H2O + H(+)
- Taxadiene 5-alpha-hydroxylase 1 (EC 1.14.14.176), 1 protein: taxa-4(5),11(12)-diene + reduced [NADPH--hemoprotein reductase] + O2 = taxa-4(20),11-dien-5alpha-ol + oxidized [NADPH--hemoprotein reductase] + H2O + H(+)
- Taxane 9-alpha-oxidase (EC 1.14.20.16), 1 protein: 4alpha,5beta-5,20-epoxytax-11-ene-4,9-diol + 2-oxoglutarate + O2 = 4alpha-hydroxy-5beta-5,20-epoxytax-11-en-9-one + succinate + CO2 + H2O
- Taxane 9-alpha-hydroxylase 1 (EC 1.14.14.185), 1 protein: 4alpha,5beta-5,20-epoxytax-11-ene-4-ol + reduced [NADPH--hemoprotein reductase] + O2 = 4alpha,5beta-5,20-epoxytax-11-ene-4,9-diol + oxidized [NADPH--hemoprotein reductase] + H2O + H(+)
- Taxane oxetanase 1 (EC 1.14.14.191), 1 protein: taxa-4(20),11-dien-5alpha-yl acetate + reduced [NADPH--hemoprotein reductase] + O2 = 5,20-epoxytaxa-11-en-4alpha-yl acetate + oxidized [NADPH--hemoprotein reductase] + H2O + H(+); taxa-4(20),11-diene-2alpha,5alpha,7beta,9alpha,10beta,13alpha-hexayl hexaacetate + reduced [NADPH--hemoprotein reductase] + O2 = 1-dehydroxybaccatin IV + oxidized [NADPH--hemoprotein reductase] + H2O + H(+)
- Taxoid 14-beta-hydroxylase (EC 1.14.13.146), 1 protein: 10beta-hydroxytaxa-4(20),11-dien-5alpha-yl acetate + NADPH + O2 + H(+) = 10beta,14beta-dihydroxytaxa-4(20),11-dien-5alpha-yl acetate + NADP(+) + H2O

Sub-pathway: taxa-4(20),11-dien-5alpha-ol from geranylgeranyl diphosphate
Step 1 of 2:
- Taxadiene synthase (EC 4.2.3.17), 2 proteins: (2E,6E,10E)-geranylgeranyl diphosphate = taxa-4(5),11(12)-diene + diphosphate
- Taxadiene synthase 1, chloroplastic (EC 4.2.3.17), 1 protein: (2E,6E,10E)-geranylgeranyl diphosphate = taxa-4(5),11(12)-diene + diphosphate
- Taxadiene synthase 2, chloroplastic (EC 4.2.3.17), 1 protein: (2E,6E,10E)-geranylgeranyl diphosphate = taxa-4(5),11(12)-diene + diphosphate
Step 2 of 2:
- Taxadiene 5-alpha-hydroxylase (EC 1.14.14.176), 1 protein: taxa-4(5),11(12)-diene + reduced [NADPH--hemoprotein reductase] + O2 = taxa-4(20),11-dien-5alpha-ol + oxidized [NADPH--hemoprotein reductase] + H2O + H(+)

Sub-pathway: 10-deacetyl-2-debenzoylbaccatin III from taxa-4(20),11-dien-5alpha-ol
Step 1 of 3:
- Taxadien-5-alpha-ol O-acetyltransferase (EC 2.3.1.162), 2 proteins: taxa-4(20),11-dien-5alpha-ol + acetyl-CoA = taxa-4(20),11-dien-5alpha-yl acetate + CoA
Step 2 of 3:
- Taxane 10-beta-hydroxylase (EC 1.14.14.105), 2 proteins: taxa-4(20),11-dien-5alpha-yl acetate + reduced [NADPH--hemoprotein reductase] + O2 = 10beta-hydroxytaxa-4(20),11-dien-5alpha-yl acetate + oxidized [NADPH--hemoprotein reductase] + H2O + H(+)

Sub-pathway: baccatin III from 10-deacetyl-2-debenzoylbaccatin III
Step 1 of 2:
- 2-alpha-hydroxytaxane 2-O-benzoyltransferase (EC 2.3.1.166), 2 proteins: 10-deacetyl-2-debenzoylbaccatin III + benzoyl-CoA = 10-deacetylbaccatin III + CoA
Step 2 of 2:
- 10-deacetyl baccatin III-10-O-acetyl transferase (EC 2.3.1.167), 1 protein: 10-deacetylbaccatin III + acetyl-CoA = baccatin III + CoA
- 10-deacetylbaccatin III 10-O-acetyltransferase (EC 2.3.1.167), 1 protein: 10-deacetylbaccatin III + acetyl-CoA = baccatin III + CoA
